Target: PPP1CC
Organism: Homo sapiens
Identifier: P36873
Protein name: Serine/threonine-protein phosphatase PP1-gamma catalytic subunit

Regulation collected from pathway and interaction resources:
PPP1R9B (Neurabin-2) activates PPP1CC [Cui2007, HINT, IntAct, Lit-BM-17, Wang; PMID 10194355, 10391935, 23080069, 24366813, 25785436, 26496610, 28330616, 33961781, 26186194]
CDCA2 (Cell division cycle-associated protein 2) activates PPP1CC [HINT, SIGNOR; PMID 24366813, 27572260, 28330616, 33961781, 32938714]
PPP1R15A (Protein phosphatase 1 regulatory subunit 15A) activates PPP1CC [NetPath, SIGNOR, SignaLink3; PMID 14718519, 27629041, 11564868, 14670976, 23331499]
NEK2 (Serine/threonine-protein kinase Nek2) inhibits PPP1CC [HINT, HPRD, Lit-BM-17, PhosphoNetworks, PhosphoPoint, PhosphoSite, SIGNOR, iPTMnet, phosphoELM; PMID 21382349, 23080069, 24902662, 10880350]
PPP1R1B (Protein phosphatase 1 regulatory subunit 1B) inhibits PPP1CC [CA1, Cui2007, SIGNOR, Wang; PMID 6087160, 9108011, 10604473]
SERPINB2 (Plasminogen activator inhibitor 2) inhibits PPP1CC [CA1, Cui2007, Wang; PMID 11320080, 11812771, 6327437]
EIF2AK2 (Interferon-induced, double-stranded RNA-activated protein kinase) acts on PPP1CC [HPRD, InnateDB, PhosphoPoint; PMID 12138106, 21903422]
MAP3K3 (Mitogen-activated protein kinase kinase kinase 3) acts on PPP1CC [PhosphoPoint, SPIKE; PMID 14743216, 17145710]
PPP1R1A (Protein phosphatase 1 regulatory subunit 1A) inhibits PPP1CC [CA1, Cui2007, Wang; PMID 8611507, 9765309]
RIPK3 (Receptor-interacting serine/threonine-protein kinase 3) acts on PPP1CC [PhosphoPoint, SPIKE; PMID 14743216, 17145710]
ANKRD28 (Serine/threonine-protein phosphatase 6 regulatory ankyrin repeat subunit A) activates PPP1CC [SIGNOR; PMID 17023142]
AURKA (Aurora kinase A) acts on PPP1CC [HPRD, PhosphoPoint; PMID 11551964]
RAF1 (RAF proto-oncogene serine/threonine-protein kinase) acts on PPP1CC [HPRD, InnateDB, PhosphoPoint; PMID 12374792]
Signalling regulators without a cited paper, each activates PPP1CC: INS, INSR [Wang]
Signalling regulators without a cited paper, each inhibits PPP1CC: ROCK1, ROCK2 [Wang]
AR (Androgen receptor) regulates transcription of PPP1CC [HTRIdb; PMID 20610535]
hsa-miR-128a targets the mRNA of PPP1CC [miRTarBase; PMID 34124052]
hsa-miR-140 targets the mRNA of PPP1CC [miRTarBase; PMID 34113143]
Phosphorylation at Thr307 by NEK2 [HPRD, KEA, PhosphoSite, SIGNOR, phosphoELM; PMID 10880350]
Phosphorylation at Thr318 by NEK2 [KEA, PhosphoNetworks, PhosphoSite, SIGNOR, phosphoELM; PMID 10880350]
Binding partners, no direction known: AATK [HINT, IntAct, Lit-BM-17; PMID 23080069, 25852190, 28065597]; AKAP9 [CA1, Cui2007, Wang; PMID 10390370]; BCL2L1 [Lit-BM-17, SPIKE; PMID 17274640, 17145710]; BIRC5 [Lit-BM-17, SPIKE; PMID 17274640, 17145710]; C1QA [HINT, Lit-BM-17; PMID 21382349, 23080069]; CCND1 [Lit-BM-17, SPIKE; PMID 17274640, 17145710]; CCND3 [Lit-BM-17, SPIKE; PMID 17274640, 17145710]; CDC34 [Lit-BM-17, SPIKE; PMID 17274640, 17145710]; CDK1 [Lit-BM-17, SPIKE; PMID 17274640, 17145710]; CDK2 [Lit-BM-17, SPIKE; PMID 17274640, 17145710]; CDKN2A [Lit-BM-17, SPIKE; PMID 17274640, 17145710]; CDKN2A [Lit-BM-17, SPIKE; PMID 17274640, 17145710]; CNST [HINT, Lit-BM-17; PMID 21382349, 23080069, 24366813, 33961781, 26186194]; COPS5 [HINT, Lit-BM-17; PMID 21382349, 23080069, 21145461]; CSRNP1 [HINT, IntAct, Lit-BM-17; PMID 21382349, 23080069, 33961781, 25416956]; CSRNP2 [HINT, HuRI, IntAct; PMID 33961781, 25416956, 29892012, 32296183]; ESR1 [Lit-BM-17, SPIKE; PMID 17274640, 17145710]; INSYN1 [HINT, Lit-BM-17; PMID 21382349, 23080069]; KCTD20 [HINT, Lit-BM-17; PMID 23080069, 33961781, 26186194]; KNL1 [HINT, IntAct; PMID 20231380, 33961781]; LMTK2 [HINT, IntAct, Lit-BM-17; PMID 21382349, 23080069, 24366813, 26496610, 28065597, 28330616, 33961781, 26186194]; MAX [Lit-BM-17, SPIKE; PMID 17274640, 17145710]; MKI67 [HINT, LMPID; PMID 24366813, 27572260, 28330616, 33961781, 25012651]; PCNA [Lit-BM-17, SPIKE; PMID 17274640, 17145710]; PHACTR4 [HINT, Lit-BM-17; PMID 23080069, 33961781, 26186194]; PPP1R11 [HINT, HuRI, IntAct; PMID 24366813, 28330616, 33961781, 34824462, 32296183]; PPP1R13B [HINT, Lit-BM-17; PMID 21382349, 21998301, 23080069, 24366813, 28330616, 33961781, 26186194]; PPP1R15B [HINT, IntAct, Lit-BM-17; PMID 21382349, 23080069, 26307080, 28330616, 33961781]; PPP1R16A [HINT, HuRI; PMID 23080069]; PPP1R18 [HINT, Lit-BM-17; PMID 21382349, 23080069, 24366813, 33961781, 26186194]
Binding partners, no direction known: PPP1R2 [BioGRID, DIP, HINT, HPRD, IntAct, Lit-BM-17, SPIKE; PMID 8119416, 12761178, 21382349, 24366813, 26496610, 28330616, 33961781, 10807923, 26186194, 16189514]; PPP1R3B [HINT, HuRI, IntAct; PMID 33961781, 32296183]; PPP1R3C [HINT, HuRI, IntAct, Lit-BM-17; PMID 23080069, 28330616, 32296183]; PPP1R3D [BioGRID, HINT, HPRD; PMID 9414128, 28330616]; PPP1R7 [HINT, IntAct, Lit-BM-17; PMID 24366813, 28330616, 33961781, 34824462, 37264685, 23414517, 26186194, 27173435]; PPP1R8 [BioGRID, HINT, HPRD, HuRI, Lit-BM-17; PMID 11104670, 21382349, 23080069, 24366813, 26496610, 28330616, 33961781, 7499293, 20516061, 26186194]; RANBP9 [HINT, Lit-BM-17; PMID 21382349, 23080069]; RIF1 [HINT, Lit-BM-17; PMID 21382349, 23080069, 24366813, 28330616, 33961781, 26186194, 26496610]; RRP1B [HINT, IntAct, Lit-BM-17; PMID 20926688, 23080069, 24366813, 28330616, 33961781, 26186194]; SAXO4 [HINT, HuRI, Lit-BM-17; PMID 21382349]; SCRIB [HINT, LMPID; PMID 24366813, 33961781, 23359326]; SCRIB [HINT, LMPID; PMID 24366813, 33961781, 23359326]; SFRP1 [HINT, Lit-BM-17; PMID 17123353, 21382349]; SH3RF2 [HINT, Lit-BM-17; PMID 21382349, 23080069]; SKP1 [Lit-BM-17, SPIKE; PMID 17274640, 17145710]; SNCAIP [HINT, Lit-BM-17; PMID 24902662, 33961781, 26186194]; TLX1 [HINT, SPIKE; PMID 19250647, 9009195]; TP53BP2 [DOMINO, HINT, HPRD, HuRI, IntAct, Lit-BM-17, SPIKE; PMID 18448430, 21382349, 21998301, 23080069, 24366813, 28330616, 33961781, 8549741, 21988832, 26186194, 16713569]; TPRN [HINT, Lit-BM-17; PMID 21382349, 23080069, 24366813, 33961781, 26186194]; URI1 [BioGRID, HINT, IntAct; PMID 21397856, 24366813, 26496610, 27505673, 28330616, 33961781]; WBP11 [HINT, HPRD, Lit-BM-17; PMID 14640981, 23080069, 33961781, 26186194]; YLPM1 [HINT, Lit-BM-17; PMID 21382349, 23080069, 24366813, 28330616, 33961781, 26186194, 26496610]; ZFYVE9 [HINT, HPRD, IntAct, Lit-BM-17, SPIKE; PMID 24366813, 33961781, 15231748, 25416956, 26186194, 16189514]

Intercellular roles and location: intracellular
SIGNOR pathways: COVID-19 Causal Network; SARS-CoV ER STRESS
NetPath pathways: Transforming growth factor beta (TGF-beta) receptor
SignaLink pathways: TGF